Schematic model for the salinity tolerance mechanisms in Supreme versus the salinity tolerance mechanisms in Parish
Comparative transcriptome profiling provides insights into plant salt tolerance in seashore paspalum (Paspalum vaginatum). Peipei Wu, et al. BMC Genomics. 2020;21:131. PMC7006205, F7

A schematic model for the salinity tolerance mechanisms in Supreme versus the salinity tolerance mechanisms in Parish. Numbers indicated are intracellular and extracellular Na+ concentrations. ROS detoxification and maintaining K+ uptake under salt stress are two common mechanisms for salinity tolerance in both cultivars. High Na+ levels in Supreme under normal and salt-treated conditions lower the water potential, preventing water loss. Moreover, an array of salt stress inducible transcription factors is highly expressed in Supreme under normal conditions, possibly induced by the Ca2+signaling pathway due to Na+ accumulation under normal conditions, making Supreme prepared for salt stress
